Pathway: spermidine biosynthesis
Organism: Arabidopsis thaliana (Mouse-ear cress)

Class: Amine and polyamine biosynthesis

Sub-pathway: spermidine from putrescine
Step 1 of 1: Spermidine synthase 1, gene SPDSYN1 (At1g23820), UniProt Q9ZUB3, EC 2.5.1.16
  S-adenosyl 3-(methylsulfanyl)propylamine + putrescine = S-methyl-5'-thioadenosine + spermidine + H(+) [RHEA:12721]
Step 1 of 1: Spermidine synthase 2, gene SPDSYN2 (At1g70310), UniProt O48661, EC 2.5.1.16
  S-adenosyl 3-(methylsulfanyl)propylamine + putrescine = S-methyl-5'-thioadenosine + spermidine + H(+) [RHEA:12721]
